Candidate Homo sapiens genes, from OCR of the figure and alias matching: PCNA, CDKL1, CDKL2, CDKL3, CDKL4, CDKL5, CDK3, CDK4, CDK5, CDK6, CDK7, CDK8, CDK9, CDK10, CDK11A, CDK11B, CDK12, CDK13, CDK14, CDK15, CDK16, CDK17, CDK18, CDK19, CDK20, CDK1, CDK2, CDKN1A, TCEAL1, NSG1, H3P16, ANKHD1, TP53, TP63, TP73

Caption: Predicted Role of ANKHD1 in the p21 Signalling Pathway. A basic overview of the critical components of the p21 signalling pathway in mammals is shown. DNA damage activates p53, which in turn activates p21, resulting in the inhibition of PCNA and a range of cyclin CDK complexes. This inhibition leads to the arrest of the cell cycle and the arrest of proliferation to prevent the propagation of DNA damage to additional cells. However, when ANKHD1 binds to p21, it prevents the inhibition of PCNA and cyclin CDK complexes, allowing for cellular proliferation even in the presence of DNA damage
Paper: Evaluating the Molecular Properties and Function of ANKHD1, and Its Role in Cancer. Jordan L. Mullenger, et al. Int J Mol Sci. 2023 Aug;24(16). PMC10454556, F8
Pathway figure: Predicted Role of ANKHD1 in the p21 Signalling Pathway
